MNXR205030: reaction in the MetaNetX namespace

Reaction: PMF [side 1] + Histidyl-Tryptophanyl-Histidine [side 1] = PMF [side 2] + Histidyl-Tryptophanyl-Histidine [side 2]
Mass and charge balanced. Transport between compartments.

The same reaction in each source database:
- VMH HISTRPHISt: h [extracellular] + Histidyl-Tryptophanyl-Histidine [extracellular] => h [cytosol] + Histidyl-Tryptophanyl-Histidine [cytosol]
